Pathway figure: Model for the sorbicillinol biosynthesis pathway in T
Paper: In Vivo Study of the Sorbicillinoid Gene Cluster in Trichoderma reesei. Christian Derntl, et al. Front Microbiol. 2017;8:2037. PMC5654950, FIGURE 9
Automatic matches of the figure's words to Homo sapiens gene names (unchecked): NDUFAB1, LYST

Caption: Model for the sorbicillinol biosynthesis pathway in T. reesei. (A) The basic model is identical to the earlier proposed model by (compare Figure ). Briefly, the PKS Sor1 iteratively combines three acetyl units and the growing chain is modified by the ketoacyl reductase subunit, and optional by the enoyl reductase subunit in the second cycle. The polyketide is handed over to the PKS Sor2, which adds three more acetyl units, and two methyl groups. Sor2 releases an aldehyde, which undergoes spontaneous cyclization resulting in the formation of sorbicillin (1) or 2′,3′-dihydrosorbicillin (2). Next, the FAD-dependent monooxygenase Sor3 transforms sorbicillin or 2′,3′-dihydrosorbicillin to sorbicillinol (3) or 2′,3′-dihydrosorbicillinol (4). Further, Sor4 might reduce 2′,3′-dihydrosorbicillin (2) to sorbicillin (1) and/or 2′,3′-dihydrosorbicillinol (4) to sorbicillinol (3). The obtained data from our study (Figures –) suggest that the main product of Sor1/2 is in fact 2′,3′-dihydrosorbicillin. (B) Assumed that the enoyl reductase subunit of Sor1 was active during the first cycle, 4′,5′-dihydrosorbicillinol (5) would have been synthesized by Sor2 and Sor3. (C) Assumed that the ketoacyl reductase subunit of Sor1 was not active during the third cycle, Sor2 and Sor3 would have assembled 3′-keto-sorbicillinol (6).
